Category: NDK
Organism: Homo sapiens
Source: UniProt family, family

Members (10):
NME1, NME2, NME2P1, NME3, NME4, NME5, NME6, NME7, NME8, NME9